References for The Synaptosomal Vesicle Fusion Pore (SVF-Pore) Family (TC 1.F.1)
============================================================

Aber, E.R., C.J. Griffey, T. Davies, A.M. Li, Y.J. Yang, K.R. Croce, J.E. Goldman, J. Grutzendler, J.C. Canman, and A. Yamamoto. (2022). Oligodendroglial macroautophagy is essential for myelin sheath turnover to prevent neurodegeneration and death. Cell Rep 41: 111480.
Agarwal, V., P. Naskar, S. Agasti, G.K. Khurana, P. Vishwakarma, A.M. Lynn, P.A. Roche, and N. Puri. (2019). The cysteine-rich domain of synaptosomal-associated protein of 23 kDa (SNAP-23) regulates its membrane association and regulated exocytosis from mast cells. Biochim. Biophys. Acta. Mol. Cell Res 1866: 1618-1633.
Alvarez, D.T., R. Fernandez-Chacon, and J.M. Fernandez. (1993). Release of secretory products during transient vesicle fusion. Nature 363: 554-558.
Alvarez, D.T., R. Fernandez-Chacon, and J.M. Fernandez. (1993). Release of secretory products during transient vesicle fusion. Nature 363: 554-558.
Aneskievich, B.J., R. Shamilov, and O. Vinogradova. (2021). Intrinsic disorder in integral membrane proteins. Prog Mol Biol Transl Sci 183: 101-134.
Aravanis, A.M., J.L. Pyle, and R.W. Tsien. (2003). Single synaptic vesicles fusing transiently and successively without loss of identity. Nature 423: 643-647.
Bao H., Goldschen-Ohm M., Jeggle P., Chanda B., Edwardson JM. and Chapman ER. (2016). Exocytotic fusion pores are composed of both lipids and proteins. Nat Struct Mol Biol. 23(1):67-73.
Braun, V., V. Fraisier, G. Raposo, I. Hurbain, J.B. Sibarita, P. Chavrier, T. Galli, and F. Niedergang. (2004). TI-VAMP/VAMP7 is required for optimal phagocytosis of opsonised particles in macrophages. EMBO. J. 23: 4166-4176.
Breckenridge, L.J. and W. Almers. (1987). Currents through the fusion pore that forms during exocytosis of a secretory vesicle. Nature 328: 814-817.
Bruns, D. and R. Jahn. (1995). Real-time measurement of transmitter release from single synaptic vesicles. Nature 377: 62-65.
Bu, B., Z. Tian, D. Li, and B. Ji. (2016). High Transmembrane Voltage Raised by Close Contact Initiates Fusion Pore. Front Mol Neurosci 9: 136.
Ceccarelli, B., W.P. Hurlbut, and A. Mauro. (1973). Turnover of transmitter and synaptic vesicles at the frog neuromuscular junction. J. Cell. Biol. 57: 499-524.
Chang, C.W., E. Hui, J. Bai, D. Bruns, E.R. Chapman, and M.B. Jackson. (2015). A structural role for the synaptobrevin 2 transmembrane domain in dense-core vesicle fusion pores. J. Neurosci. 35: 5772-5780.
Chapman, E.R. (2008). How does synaptotagmin trigger neurotransmitter release? Annu. Rev. Biochem. 77: 615-641.
Chernomordik, L.V. and M.M. Kozlov. (2005). Membrane hemifusion: crossing a chasm in two leaps. Cell 123: 375-382.
Chiang, C.W., C.W. Chang, and M.B. Jackson. (2018). The Transmembrane Domain of Synaptobrevin Influences Neurotransmitter Flux through Synaptic Fusion Pores. J. Neurosci. 38: 7179-7191.
Clayton, E.L., G.J. Evans, and M.A. Cousin. (2007). Activity-dependent control of bulk endocytosis by protein dephosphorylation in central nerve terminals. J. Physiol. 585: 687-691.
D'Agostino, M., H.J. Risselada, and A. Mayer. (2016). Steric hindrance of SNARE transmembrane domain organization impairs the hemifusion-to-fusion transition. EMBO Rep. [Epub: Ahead of Print]
Dhara, M., A. Yarzagaray, M. Makke, B. Schindeldecker, Y. Schwarz, A. Shaaban, S. Sharma, R.A. Böckmann, M. Lindau, R. Mohrmann, and D. Bruns. (2016). v-SNARE transmembrane domains function as catalysts for vesicle fusion. Elife 5:.
Dobson, L. and G.E. Tusnády. (2021). MemDis: Predicting Disordered Regions in Transmembrane Proteins. Int J Mol Sci 22:.
Dong, Y., H. Kang, H. Liu, J. Wang, Q. Guo, C. Song, Y. Sun, Y. Zhang, H. Zhang, Z. Zhang, H. Guan, Z. Fang, and F. Li. (2019). Myoferlin, a Membrane Protein with Emerging Oncogenic Roles. Biomed Res Int 2019: 7365913.
Ellena, J.F., B. Liang, M. Wiktor, A. Stein, D.S. Cafiso, R. Jahn, and L.K. Tamm. (2009). Dynamic structure of lipid-bound synaptobrevin suggests a nucleation-propagation mechanism for trans-SNARE complex formation. Proc. Natl. Acad. Sci. USA 106: 20306-20311.
Ernst, J.A. and A.T. Brunger. (2003). High resolution structure, stability, and synaptotagmin binding of a truncated neuronal SNARE complex. J. Biol. Chem. 278: 8630-8636.
Fang, Q. and M. Lindau. (2014). How could SNARE proteins open a fusion pore? Physiology (Bethesda) 29: 278-285.
Fang, Q., K. Berberian, L.W. Gong, I. Hafez, J.B. Sørensen, and M. Lindau. (2008). The role of the C terminus of the SNARE protein SNAP-25 in fusion pore opening and a model for fusion pore mechanics. Proc. Natl. Acad. Sci. USA 105: 15388-15392.
Fasshauer, D., W.K. Eliason, A.T. Brunger, and R. Jahn. (1998). Identification of a minimal core of the synaptic SNARE-complex sufficient for reversible assembly and disassembly. Biochemistry 37: 10345–10353.
Fealey, M.E., R. Mahling, A.M. Rice, K. Dunleavy, S.E. Kobany, K.J. Lohese, B. Horn, and A. Hinderliter. (2016). Synaptotagmin I''s Intrinsically Disordered Region Interacts with Synaptic Vesicle Lipids and Exerts Allosteric Control over C2A. Biochemistry 55: 2914-2926.
Fernandez, J.M., E. Neher, and B.D. Gomperts. (1984). Capacitance measurements reveal stepwise fusion events in degranulating mast cells. Nature 312: 453-455.
Fernandez-Alfonso, T. and T.A. Ryan. (2004). The kinetics of synaptic vesicle pool depletion at CNS synaptic terminals. Neuron 41: 943-953.
Fernandez-Alfonso, T., R. Kwan, and T.A. Ryan. (2006). Synaptic vesicles interchange their membrane proteins with a large surface reservoir during recycling. Neuron 51: 179-186.
Fesce, R., F. Grohovaz, F. Valtorta, and J. Meldolesi. (1994). Neurotransmitter release, fusion or 'kiss and run'? Trends Cell. Biol. 4: 1-4.
Ford, C.L., W.J. Riggs, T. Quigley, O.P. Keifer, Jr, J.P. Whitton, and V. Valayannopoulos. (2023). The natural history, clinical outcomes, and genotype-phenotype relationship of otoferlin-related hearing loss: a systematic, quantitative literature review. Hum Genet 142: 1429-1449.
Fuson, K., A. Rice, R. Mahling, A. Snow, K. Nayak, P. Shanbhogue, A.G. Meyer, G.M. Redpath, A. Hinderliter, S.T. Cooper, and R.B. Sutton. (2014). Alternate splicing of dysferlin C2A confers Ca²⁺-dependent and Ca²⁺-independent binding for membrane repair. Structure 22: 104-115.
Gandhi, S.P. and C.F. Stevens. (2003). Three modes of synaptic vesicular recycling revealed by single-vesicle imaging. Nature 423: 607-613.
Gasparotto, M., E. Dall''Ara, M. Vacca, and F. Filippini. (2023). VAMP7j: A Splice Variant of Human VAMP7 That Modulates Neurite Outgrowth by Regulating L1CAM Transport to the Plasma Membrane. Int J Mol Sci 24:.
Gracheva, E.O., A.O. Burdina, D. Touroutine, M. Berthelot-Grosjean, H. Parekh, and J.E. Richmond. (2007). Tomosyn negatively regulates both synaptic transmitter and neuropeptide release at the C. elegans neuromuscular junction. J. Physiol. 585: 705-709.
Graham, M.E., G.R. Prescott, J.R. Johnson, M. Jones, A. Walmesley, L.P. Haynes, A. Morgan, R.D. Burgoyne, and J.W. Barclay. (2011). Structure-function study of mammalian Munc18-1 and C. elegans UNC-18 implicates domain 3b in the regulation of exocytosis. PLoS One 6: e17999.
Gu, H., Y. Peng, and Y. Chen. (2020). An Emerging Therapeutic Approach by Targeting Myoferlin (MYOF) for Malignant Tumors. Curr Top Med Chem. [Epub: Ahead of Print]
Harata, N.C., S. Choi, J.L. Pyle, A.M. Aravanis, and R.W. Tsien. (2006). Frequency-dependent kinetics and prevalence of kiss-and-run and reuse at hippocampal synapses studied with novel quenching methods. Neuron 49: 243-256.
Hastoy, B., A. Clark, P. Rorsman, and J. Lang. (2017). Fusion pore in exocytosis: More than an exit gate? A β-cell perspective. Cell Calcium 68: 45-61.
Hastoy, B., P.A. Scotti, A. Milochau, Z. Fezoua-Boubegtiten, J. Rodas, R. Megret, B. Desbat, M. Laguerre, S. Castano, D. Perrais, P. Rorsman, R. Oda, and J. Lang. (2017). A Central Small Amino Acid in the VAMP2 Transmembrane Domain Regulates the Fusion Pore in Exocytosis. Sci Rep 7: 2835.
He, L., X.S. Wu, R. Mohan, and L.G. Wu. (2006). Two modes of fusion pore opening revealed by cell-attached recordings at a synapse. Nature 444: 102-105.
Heuser, J.E. and T.S. Reese. (1973). Evidence for recycling of synaptic vesicle membrane during transmitter release at the frog neuromuscular junction. J. Cell. Biol. 57: 315-344.
Hobson, R.J., Q. Liu, S. Watanabe, and E.M. Jorgensen. (2011). Complexin maintains vesicles in the primed state in C. elegans. Curr. Biol. 21: 106-113.
Jackson, M.B., C.W. Chiang, and J. Cheng. (2024). Fusion pore flux controls the rise-times of quantal synaptic responses. J Gen Physiol 156:.
Jena, B.P. (2008). Assembly and disassembly of SNAREs in membrane fusion. Methods Cell Biol 90: 157-182.
Jun, Y., H. Xu, N. Thorngren, and W. Wickner. (2007). Sec18p and Vam7p remodel trans-SNARE complexes to permit a lipid-anchored R-SNARE to support yeast vacuole fusion. EMBO. J. 26: 4935-4945.
Klyachko, V.A. and M.B. Jackson. (2002). Capacitance steps and fusion pores of small and large-dense-core vesicles in nerve terminals. Nature 418: 89-92.
Lai, Y., X. Lou, Y. Jho, T.Y. Yoon, and Y.K. Shin. (2013). The synaptotagmin 1 linker may function as an electrostatic zipper that opens for docking but closes for fusion pore opening. Biochem. J. 456: 25-33.
Langer, M. and D. Langosch. (2011). Is lipid flippase activity of SNARE transmembrane domains required for membrane fusion? FEBS Lett. 585: 1021-1024.
Li, X., A.S. Mohammadi, and A.G. Ewing. (2016). Single cell amperometry reveals curcuminoids modulate the release of neurotransmitters during exocytosis from PC12 cells. J Electroanal Chem (Lausanne) 781: 30-35.
Lin, X.G., M. Ming, M.R. Chen, W.P. Niu, Y.D. Zhang, B. Liu, Y.M. Jiu, J.W. Yu, T. Xu, and Z.X. Wu. (2010). UNC-31/CAPS docks and primes dense core vesicles in C. elegans neurons. Biochem. Biophys. Res. Commun. 397: 526-531.
Lindau, M. and G. Alvarez de Toledo. (2003). The fusion pore. Biochim. Biophys. Acta 164: 167-173.
Ma, M. and C.G. Burd. (2019). Retrograde trafficking and quality control of yeast synaptobrevin, Snc1, are conferred by its transmembrane domain. Mol. Biol. Cell 30: 1729-1742.
Martens, S., M.M. Kozlov, and H.T. McMahon. (2007). How synaptotagmin promotes membrane fusion. Science 316: 1205-1208.
McNew, J.A., M. Sogaard, N.M. Lampen, S. Machida, R.R. Ye, L. Lacomis, P. Tempst, J.E. Rothman, and T.H. Söllner. (1997). Ykt6p, a prenylated SNARE essential for endoplasmic reticulum-Golgi transport. J. Biol. Chem. 272: 17776-17783.
Moynihan, P.J. and A.J. Clarke. (2010). O-acetylation of peptidoglycan in gram-negative bacteria: identification and characterization of peptidoglycan O-acetyltransferase in Neisseria gonorrhoeae. J. Biol. Chem. 285: 13264-13273.
Muriel, J., V. Lukyanenko, T. Kwiatkowski, S. Bhattacharya, D. Garman, N. Weisleder, and R.J. Bloch. (2022). The C2 domains of dysferlin: roles in membrane localization, Ca signalling and sarcolemmal repair. J. Physiol. [Epub: Ahead of Print]
Neco, P., C. Fernández-Peruchena, S. Navas, L.M. Gutiérrez, G.A. de Toledo, and E. Alés. (2008). Myosin II contributes to fusion pore expansion during exocytosis. J. Biol. Chem. 283: 10949-57.
Neumann, S. and D. Langosch. (2011). Conserved conformational dynamics of membrane fusion protein transmembrane domains and flanking regions indicated by sequence statistics. Proteins 79: 2418-2427.
Ngatchou, A.N., K. Kisler, Q. Fang, A.M. Walter, Y. Zhao, D. Bruns, J.B. Sørensen, and M. Lindau. (2010). Role of the synaptobrevin C terminus in fusion pore formation. Proc. Natl. Acad. Sci. USA 107: 18463-18468.
Noble, W. and D.P. Hanger. (2023). Trimming away tau in neurodegeneration. Science 381: 377-378.
Nozawa, T., A. Minowa-Nozawa, C. Aikawa, and I. Nakagawa. (2017). The STX6-VTI1B-VAMP3 complex facilitates xenophagy by regulating the fusion between recycling endosomes and autophagosomes. Autophagy 13: 57-69.
Ohnishi, Y., D. Tsuji, and K. Itoh. (2022). Oxidative Stress Impairs Autophagy via Inhibition of Lysosomal Transport of VAMP8. Biol Pharm Bull 45: 1609-1615.
Orr, A., H. Song, and W. Wickner. (2022). Fusion with wild-type SNARE domains is controlled by juxtamembrane domains, transmembrane anchors, and Sec17. Mol. Biol. Cell 33: ar38.
Panda, A., C. Brown, and K. Gupta. (2023). Studying Membrane Protein-Lipid Specificity through Direct Native Mass Spectrometric Analysis from Tunable Proteoliposomes. J Am Soc Mass Spectrom. [Epub: Ahead of Print]
Patil, S.S., K. Sanghrajka, M. Sriram, A. Chakraborty, S. Majumdar, B.R. Bhaskar, and D. Das. (2024). Synaptobrevin2 monomers and dimers differentially engage to regulate the functional trans-SNARE assembly. Life Sci Alliance 7:.
Polakowski, N., M.A.K. Sarker, K. Hoang, G. Boateng, A.W. Rushing, W. Kendle, C. Pique, P.L. Green, A.R. Panfil, and I. Lemasson. (2023). HBZ upregulates myoferlin expression to facilitate HTLV-1 infection. PLoS Pathog 19: e1011202. [Epub: Ahead of Print]
Rathore, S.S., E.G. Bend, H. Yu, M. Hammarlund, E.M. Jorgensen, and J. Shen. (2010). Syntaxin N-terminal peptide motif is an initiation factor for the assembly of the SNARE-Sec1/Munc18 membrane fusion complex. Proc. Natl. Acad. Sci. USA 107: 22399-22406.
Rizo, J. and J. Xu. (2013). Synaptic Vesicle Fusion without SNARE Transmembrane Regions. Dev Cell 27: 124-126.
Roostalu, U. and U. Strähle. (2012). In vivo imaging of molecular interactions at damaged sarcolemma. Dev Cell 22: 515-529.
Sakata, N., R. Shirakawa, K. Goto, D.A. Trinh, and H. Horiuchi. (2021). Double prenylation of SNARE protein Ykt6 is required for lysosomal hydrolase trafficking. J Biochem 169: 363-370.
Segovia, M., E. Alés, M.A. Montes, I. Bonifas, I. Jemal, M. Lindau, A. Maximov, T.C. Südhof, and G. Alvarez de Toledo. (2010). Push-and-pull regulation of the fusion pore by synaptotagmin-7. Proc. Natl. Acad. Sci. USA 107: 19032-19037.
Semenov, A., M. Pieren, A. Schmidt, and A. Mayer. (2014). WITHDRAWN: Vacuolar SNARE transmembrane domains serve as non-specific membrane anchors with unequal roles in lipid mixing. J. Biol. Chem. [Epub: Ahead of Print]
Sharma, S. and M. Lindau. (2018). Molecular mechanism of fusion pore formation driven by the neuronal SNARE complex. Proc. Natl. Acad. Sci. USA. [Epub: Ahead of Print]
Sharma, S. and M. Lindau. (2018). The fusion pore, 60 years after the first cartoon. FEBS Lett. 592: 3542-3562.
Shi, L., Q.T. Shen, A. Kiel, J. Wang, H.W. Wang, T.J. Melia, J.E. Rothman, and F. Pincet. (2012). SNARE proteins: one to fuse and three to keep the nascent fusion pore open. Science 335: 1355-1359.
Song, H. and W. Wickner. (2017). A short region upstream of the yeast vacuolar Qa-SNARE heptad-repeats promotes membrane fusion through enhanced SNARE complex assembly. Mol. Biol. Cell 28: 2282-2289.
Song, H., A. Orr, M. Duan, A.J. Merz, and W. Wickner. (2017). Sec17/Sec18 act twice, enhancing membrane fusion and then disassembling -SNARE complexes. Elife 6:.
Stein, A., G. Weber, M.C. Wahl, and R. Jahn. (2009). Helical extension of the neuronal SNARE complex into the membrane. Nature 460: 525-528.
Stiles, J.R., D. Van Helden, T.M. Bartol, Jr., E.E. Salpeter, and M.M. Salpeter. (1996). Miniature endplate current rise times less than 100 microseconds from improved dual recordings can be modeled with passive acetylcholine diffusion from a synaptic vesicle. Proc. Natl Acad. Sci. USA 93: 5747-5752.
Sun, J.Y., X.S. Wu, and L.G. Wu. (2002). Single and multiple vesicle fusion induce different rates of endocytosis at a central synapse. Nature 417: 555-559.
Sutton, R.B., D. Fasshauer, R. Jahn, and A.T. Brunger. (1998). Crystal structure of a SNARE complex involved in synaptic exocytosis at 2.4 Å resolution. Nature 395: 347-353.
Tai, G., L. Lu, T.L. Wang, B.L. Tang, B. Goud, L. Johannes, and W. Hong. (2004). Participation of the syntaxin 5/Ykt6/GS28/GS15 SNARE complex in transport from the early/recycling endosome to the trans-Golgi network. Mol. Biol. Cell 15: 4011-4022.
Takeuchi, H., A. Takada, M. Kuboniwa, and A. Amano. (2016). Intracellular periodontal pathogen exploits recycling pathway to exit from infected cells. Cell Microbiol 18: 928-948.
Tarafdar, P.K., H. Chakraborty, M.J. Bruno, and B.R. Lentz. (2015). Phosphatidylserine-Dependent Catalysis of Stalk and Pore Formation by Synaptobrevin JMR-TMD Peptide. Biophys. J. 109: 1863-1872.
Uchil, P.D., B.D. Quinlan, W.T. Chan, J.M. Luna, and W. Mothes. (2008). TRIM E3 ligases interfere with early and late stages of the retroviral life cycle. PLoS Pathog 4: e16.
Wienisch, M. and J. Klingauf. (2006). Vesicular proteins exocytosed and subsequently retrieved by compensatory endocytosis are nonidentical. Nature Neurosci. 9: 1019-1027.
Williams D., Vicogne J., Zaitseva I., McLaughlin S. and Pessin JE. (2009). Evidence that electrostatic interactions between vesicle-associated membrane protein 2 and acidic phospholipids may modulate the fusion of transport vesicles with the plasma membrane. Mol Biol Cell. 20(23):4910-9.
Wragg, R.T., D. Snead, Y. Dong, T.F. Ramlall, I. Menon, J. Bai, D. Eliezer, and J.S. Dittman. (2013). Synaptic vesicles position complexin to block spontaneous fusion. Neuron. 77: 323-334.
Wu, Z., S. Thiyagarajan, B. O''Shaughnessy, and E. Karatekin. (2017). Regulation of Exocytotic Fusion Pores by SNARE Protein Transmembrane Domains. Front Mol Neurosci 10: 315.
Wu, Z., S.M. Auclair, O. Bello, W. Vennekate, N.R. Dudzinski, S.S. Krishnakumar, and E. Karatekin. (2016). Nanodisc-cell fusion: control of fusion pore nucleation and lifetimes by SNARE protein transmembrane domains. Sci Rep 6: 27287.
Yamashita, T., T. Hige, and T. Takahashi. (2005). Vesicle endocytosis requires dynamin-dependent GTP hydrolysis at a fast CNS synapse. Science 307: 124-127.
Yu, S.C., S.M. Klosterman, A.A. Martin, E.O. Gracheva, and J.E. Richmond. (2013). Differential roles for snapin and synaptotagmin in the synaptic vesicle cycle. PLoS One 8: e57842.
Zhang, Z., Z. Zhang, and M.B. Jackson. (2010). Synaptotagmin IV modulation of vesicle size and fusion pores in PC12 cells. Biophys. J. 98: 968-978.
Zhou, P., T. Bacaj, X. Yang, Z.P. Pang, and T.C. Südhof. (2013). Lipid-Anchored SNAREs Lacking Transmembrane Regions Fully Support Membrane Fusion during Neurotransmitter Release. Neuron. 80: 470-483.
Zhou, Q. (2023). Calcium Sensors of Neurotransmitter Release. Adv Neurobiol 33: 119-138.